Molecular mechanisms that underlies TRPV1-mediated nociceptive hypersensitivity in the dorsal root ganglion (DRG) neurons from a mouse model of sickle cell disease
Updated mechanisms underlying sickle cell disease-associated pain. Shibin Du, et al. Neurosci Lett. ;712:134471-134471. PMC6815235, Fig. 1

The molecular mechanisms that underlies TRPV1-mediated nociceptive hypersensitivity in the dorsal root ganglion (DRG) neurons from a mouse model of sickle cell disease. In the SCD mice, a prolonged increase in plasma adenosine activates ADORA2B on myeloid cells, leading to an elevation in circulating IL-6 and sIL-6R. The IL-6/sIL-6R complex binds to gp130 on DRG neurons, producing STAT3 phosphorylation and consequently inducing neuronal TRPV1 expression. SCD-induced up-regulation of CCL2/CCR2 signaling enhances the sensitivity and expression of TRPV1. In addition, the increased protons caused by SCD directly sensitize and activate the TRPV1 channel. The activated/increased TRPV1 augments nociceptive sensitivity and participates in the induction and maintenance of SCD-associated chronic pain. Ca2+ influx through the activated TRPV1 channel increases intracellular Ca2+ levels and subsequently activates PKC and CaMKIIα. PKC can also be activated by the ET-1/ETA receptor signaling pathway. Both PKC and CaMKIIα can further activate TRPV1 via phosphorylation of TRPV1. This PKC/CaMKIIα-TRPV1 positive feedback may be one mechanism underlying nociceptive hypersensitivity and chronic pain in SCD. ADORA2B: adenosine A2B receptor; gp130: glycoprotein 130; STAT3: signal transducer and activator of transcription 3; CCL2: chemokine (C-C motif) ligand 2; CCR2: C-C motif chemokine receptor 2; PKC: protein kinase C; CaMKIIα: Calcium/calmodulin-dependent protein kinase type II alpha; ET-1: endothelin-1; ETA: endothelin-type A.

Possible Homo sapiens genes, matched automatically to the figure's text: CCL2, TRPV1, ADORA2B, CCR2, STAT3
